Reaction class: C1x-C8x:*-*:C8y+N1y-C8y+N5y; C1y-C8x:C1a-*:C1y+C8y-C8y+C8y; C1y-C8y:*-*:C1y+C8y+N1y-C8x+C8y+N5y; N1y-N5y:*-*:C1x+C1x+C1y-C1x+C8x+C8y
KEGG reaction class RC01955 (atom-type changes at the reaction centre, the different atoms and the matched atoms)

[Substrate-product pairs]
- Palmatine / Corydaline

[Reactions]
- S-Adenosyl-L-methionine + Palmatine + 2 NADPH <=> S-Adenosyl-L-homocysteine + Corydaline + 2 NADP+ (R07241)

[Pathways]
- Isoquinoline alkaloid biosynthesis (rn00950)
- Biosynthesis of secondary metabolites (rn01110)
